MNXR178166: MCPTRG-RXN.c

Reaction: TRG-GLU + methanol = TRG-GLUME + H2O
Not balanced or not checked.
Compounds:
- TRG-GLU (MNXM683754; seedM:cpd29601)
- methanol (MNXM729799; chebi:17790), CH4O, charge 0, SMILES [H]OC([H])([H])[H]
- TRG-GLUME (MNXM683755; seedM:cpd29602)
- H2O (WATER; mnx:WATER), H2O, charge 0, SMILES [H]O[H]
EC numbers: 3.1.1.-

The same reaction in each source database:
- ModelSEED rxn27990 (MCPTRG-RXN.c): H2O + TRG-GLUME = Methanol + TRG-GLU
